Environmental Pollutants
Gallus gallus, Comparative Toxicogenomics Database, MeSH D004785

Interactions in context:
- [Environmental Pollutants results in increased abundance of Polystyrenes] which results in increased expression of AKT1 mRNA (PMID 36205374)
- [Environmental Pollutants results in increased abundance of Polystyrenes] which results in increased expression of ATG12 mRNA (PMID 36205374)
- [Environmental Pollutants results in increased abundance of Polystyrenes] which results in increased expression of ATG12 protein (PMID 36205374)
- [Environmental Pollutants results in increased abundance of Polystyrenes] which results in increased expression of ATG5 mRNA (PMID 36205374)
- [Environmental Pollutants results in increased abundance of Polystyrenes] which results in increased expression of ATG5 protein (PMID 36205374)
- [Environmental Pollutants results in increased abundance of Polystyrenes] which results in increased expression of BAX mRNA (PMID 36205374)
- [Environmental Pollutants results in increased abundance of Polystyrenes] which results in increased expression of BAX protein (PMID 36205374)
- [Environmental Pollutants results in increased abundance of Polystyrenes] which results in decreased expression of BCL2 protein (PMID 36205374)
- [Environmental Pollutants results in increased abundance of Polystyrenes] which results in increased expression of BCL2 mRNA (PMID 36205374)
- [Environmental Pollutants results in increased abundance of Polystyrenes] which results in increased expression of BECN1 mRNA (PMID 36205374)
- [Environmental Pollutants results in increased abundance of Polystyrenes] which results in increased expression of BECN1 protein (PMID 36205374)
- [Environmental Pollutants results in increased abundance of Polystyrenes] which results in increased expression of CASP3 mRNA (PMID 36205374)
- [Environmental Pollutants results in increased abundance of Polystyrenes] which results in increased expression of CASP3 protein (PMID 36205374)
- [Environmental Pollutants results in increased abundance of Polystyrenes] which results in increased expression of CASP8 mRNA (PMID 36205374)
- [Environmental Pollutants results in increased abundance of Polystyrenes] which results in increased expression of CASP8 protein (PMID 36205374)
- [Environmental Pollutants results in increased abundance of Polystyrenes] which results in increased expression of CASP9 mRNA (PMID 36205374)
- [Environmental Pollutants results in increased abundance of Polystyrenes] which results in increased expression of CASP9 protein (PMID 36205374)
- [Environmental Pollutants results in increased abundance of Polystyrenes] which results in decreased activity of CAT protein (PMID 36205374)
- [Environmental Pollutants results in increased abundance of Polystyrenes] which results in increased expression of CYCS mRNA (PMID 36205374)
- [Environmental Pollutants results in increased abundance of Polystyrenes] which results in increased expression of CYCS protein (PMID 36205374)
- [Environmental Pollutants results in increased abundance of Polystyrenes] which results in increased expression of DNM1L mRNA (PMID 36205374)
- [Environmental Pollutants results in increased abundance of Polystyrenes] which results in increased expression of DNM1L protein (PMID 36205374)
- [Environmental Pollutants results in increased abundance of Polystyrenes] which results in increased expression of FADD mRNA (PMID 36205374)
- [Environmental Pollutants results in increased abundance of Polystyrenes] which results in increased expression of FAS mRNA (PMID 36205374)
- [Environmental Pollutants results in increased abundance of Polystyrenes] which results in increased expression of FAS protein (PMID 36205374)
- [Environmental Pollutants results in increased abundance of Polystyrenes] which results in increased expression of FASL mRNA (PMID 36205374)
- [Environmental Pollutants results in increased abundance of Polystyrenes] which results in increased phosphorylation of MAPK1 protein (PMID 36205374)
- [Environmental Pollutants results in increased abundance of Polystyrenes] which results in increased expression of MAPK3 mRNA (PMID 36205374)
- [Environmental Pollutants results in increased abundance of Polystyrenes] which results in increased phosphorylation of MAPK3 protein (PMID 36205374)
- [Environmental Pollutants results in increased abundance of Polystyrenes] which results in increased phosphorylation of MAPK8 protein (PMID 36205374)
- [Environmental Pollutants results in increased abundance of Polystyrenes] which results in increased expression of MAPK9 mRNA (PMID 36205374)
- [Environmental Pollutants results in increased abundance of Polystyrenes] which results in increased phosphorylation of MAPK9 protein (PMID 36205374)
- [Environmental Pollutants results in increased abundance of Polystyrenes] which results in decreased expression of MFN1 protein (PMID 36205374)
- [Environmental Pollutants results in increased abundance of Polystyrenes] which results in decreased expression of MFN2 protein (PMID 36205374)
- [Environmental Pollutants results in increased abundance of Polystyrenes] which results in decreased phosphorylation of MTOR protein (PMID 36205374)
- [Environmental Pollutants results in increased abundance of Polystyrenes] which results in increased expression of MTOR mRNA (PMID 36205374)
- [Environmental Pollutants results in increased abundance of Polystyrenes] which results in decreased expression of OPA1 protein (PMID 36205374)
- [Environmental Pollutants results in increased abundance of Polystyrenes] which results in increased expression of OPA1 mRNA (PMID 36205374)
- [Environmental Pollutants results in increased abundance of Polystyrenes] which results in increased expression of PIK3R1 mRNA (PMID 36205374)
- [Environmental Pollutants results in increased abundance of Polystyrenes] which results in increased expression of PTEN protein (PMID 36205374)
- [Environmental Pollutants results in increased abundance of Polystyrenes] which results in decreased expression of SQSTM1 protein (PMID 36205374)
- [Environmental Pollutants results in increased abundance of Polystyrenes] which results in increased expression of SQSTM1 mRNA (PMID 36205374)

Effects on cell and tissue processes:
- [Environmental Pollutants results in increased abundance of Polystyrenes] which results in decreased activation of protein kinase B activity, in Lung (PMID 36205374)
- [Environmental Pollutants results in increased abundance of Polystyrenes] which results in increased glutathione metabolic process, in Lung (PMID 36205374)
- [[Environmental Pollutants results in increased abundance of Polystyrenes] which results in increased glutathione metabolic process] which results in decreased abundance of Glutathione, in Lung (PMID 36205374)
- [Environmental Pollutants results in increased abundance of Polystyrenes] which results in increased lipid oxidation, in Lung (PMID 36205374)
- [[Environmental Pollutants results in increased abundance of Polystyrenes] which results in increased lipid oxidation] which results in increased abundance of Malondialdehyde, in Lung (PMID 36205374)
- [Environmental Pollutants results in increased abundance of Polystyrenes] which results in increased negative regulation of phosphatidylinositol 3-kinase signaling, in Lung (PMID 36205374)
- [Environmental Pollutants results in increased abundance of Polystyrenes] which results in increased positive regulation of apoptotic process, in Lung (PMID 36205374)
- [Environmental Pollutants results in increased abundance of Polystyrenes] which results in increased positive regulation of autophagosome assembly, in Lung (PMID 36205374)
- [Environmental Pollutants results in increased abundance of Polystyrenes] which results in increased positive regulation of cellular extravasation, in Leukocytes, Lung (PMID 36205374)
- [Environmental Pollutants results in increased abundance of Polystyrenes] which results in increased positive regulation of p38MAPK cascade, in Lung (PMID 36205374)
- [Environmental Pollutants results in increased abundance of Polystyrenes] which results in increased protein lipidation involved in autophagosome assembly, in Lung (PMID 36205374)
